ACAP1: innate immunity interactions
Curated in InnateDB. Organism: Homo sapiens.

- ACAP1 physically interacts with CLTC (physical interaction). anti tag coimmunoprecipitation, epithelial cell, cervical cancer cell line, PMID 17664335; pull down, PMID 17664335
- ACAP1 physically interacts with Cltc (physical interaction). anti tag coimmunoprecipitation, fibroblast, embryonic fibroblast cell line, PMID 17664335
- ACAP1 physically interacts with GULP1 (physical interaction). pull down, epithelial cell, cervical cancer cell line, PMID 17398097
- ACAP1 physically interacts with ITGB1 (physical interaction). coimmunoprecipitation, epithelial cell, cervical cancer cell line, PMID 16256741
- ACAP1 physically interacts with NOD2 (physical interaction). anti tag coimmunoprecipitation, kidney cell line, PMID 17005562; two hybrid, PMID 17005562
- Complex of 3 interactors (physical association). coimmunoprecipitation, epithelial cell, cervical cancer cell line, PMID 16256741
- Complex of 3 interactors (physical association). pull down, PMID 17664335
- NOD1 physically interacts with ACAP1 (physical interaction). anti tag coimmunoprecipitation, kidney cell line, PMID 17005562; coimmunoprecipitation, epithelial cell, colonic adenocarcinoma cell line, PMID 17005562
- Phosphorylation of ACAP1 by AKT1 (phosphorylation; ACAP1 as enzyme target, AKT1 as enzyme). in-gel kinase assay, PMID 16256741
- SLC2A4 physically interacts with ACAP1 (physical interaction). pull down, PMID 17664335
- TFRC interacts with ACAP1 (physical association). affinity chromatography technology, epithelial cell, cervical cancer cell line, PMID 16256741; coimmunoprecipitation, PMID 15525538